# Platycodin A
KEGG compound C17443

## Properties
Formula: C59H94O29
Exact mass: 1266.5881
Mol weight: 1267.3603

## Classification
Phytochemical compounds > Terpenoids > Triterpenoids (C30) > Dammarenes

## Cross-references
PubChem: 96023793
ChEBI: 70438
NIKKAJI: J936.352A
